Regulatory roles of cellular IRES trans-acting factors (ITAFs) in EV-A71 translation
Translation control of Enterovirus A71 gene expression. Ming-Chih Lai, et al. J Biomed Sci. 2020;27:22. PMC6947814, F3

The regulatory roles of cellular IRES trans-acting factors (ITAFs) in EV-A71 translation. The brown arrow indicates that MINK is phosphorylated after EV-A71 infection. Phosphorylation of MINK activates p38 MAPK kinase pathway, which stimulates the export of hnRNP A1 from the nucleus into the cytoplasm, where hnRNP A1 binds to domains II and VI of EV-A71 IRES and then recruits the ribosome to promote viral IRES-mediated translation. Similarly, hnRNP A2 can replace hnRNP A1 to promote viral IRES-mediated translation. EV-A71 infection also activates nuclear Sam68, PCBP1/2, and PTB1 proteins to redistribute to the cytoplasm. Sam68, PCBP1/2, and PTB1 bind to different domains of EV-A71 IRES to promote viral translation. EV-A71 viral proteinase 2Apro can cleave FBP1 to generates a functional cleavage product, FBP11–371, and the cleavage product also acts to promote viral IRES-mediated translation. FBP11–371 acts additively with FBP1 to promote IRES-mediated translation and virus production. FBP1 activates viral IRES activity by competing with FBP2, which also binds to EV-A71 IRES and acts as a negative regulator of EV-A71 translation

Automatic matches of the figure's words to Homo sapiens gene names (unchecked): HNRNPA1, FBP1, FBP2
